Organism: Homo sapiens

Ligands in cell-cell communication lists:
1. Calcium: listed by MEBOCOST; metabolite receptor
2. myo-Inositol 1,4,5-trisphosphate: listed by MEBOCOST; metabolite receptor

Receptor: ITPR2
Protein name: Inositol 1,4,5-trisphosphate-gated calcium channel ITPR2